Release

Organism: Homo sapiens
Source: Reactome R-HSA-168298; GO: viral release from host cell (GO:0019076)

Part of: Virus Assembly and Release

Once the viral envelope has separated from the cell membrane Influenza virus particles are actively released to complete the budding process. HA (hemagglutinin) anchors the virus to the cell by binding to sialic acid-containing receptors on the cell surface. The enzymatic activity of the neuraminidase (NA) protein removes the sialic acid and releases the virus from the host cell. NA activity is also required to remove sialic acid from the carbohydrates present on the viral glycoproteins to prevent the viral particles from aggregating.
PMID: 15567494, 16139601

Steps:

Step 1. Neuraminidase enzymatic release from sialic acid
The release of influenza virus particles after seperation of the virus and infected cell membrane is an active process. During the budding process, HA on the surface of the newly budding virion binds to cell surface molecules containing sialic acid residues as seen during attachment. The NA glycoproteins neuraminidase activity is essential to cleave the link between the HA and sialic acid on the surface of the host cell from which the budding virus is emeging from. Thus the NA mediated cleavage of sialic acid residues terminally linked to glycoproteins and glycolipids is the final step in releasing the virus particle from the host cell. This essential role of NA in release of virus particle has been demonstrated with the use of NA inhibitors (Palese, 1976; Luo, 1999; Garman, 2004), ts NA mutant viruses (Palese, 1974) and with viruses lacking NA activity (Liu, 1995). In all cases, viruses remain bound to the cell surface in clumps in the absence of NA enzymatic activity, resulting in loss of infectivity. Addition of exogenous sialidase results in virus release and recovery of infectivity. The sialidase activity of the NA is also important for removing sialic acid from the HA on virus particles, if this is not removed, virus particles aggregate.
Equation: Sialic Acid Bound Influenza A Viral Particle [plasma membrane] → Influenza A Viral Particle [extracellular region]
Enzyme or catalyst: NA [extracellular region], exo-alpha-sialidase activity (EC 3.2.1.18)
Where:
  Sialic Acid Bound Influenza A Viral Particle = complex of Membrane enveloped Influenza Virion RNP complex, SA
  Membrane enveloped Influenza Virion RNP complex = complex of Genomic RNA Segment 7 (Unknown), 3000 M1, Genomic RNA Segment 2 (Unknown), Genomic RNA Segment 3 (Unknown), Genomic RNA Segment 5 (Unknown), 165 NEP/NS2, 60 palmitylated M2 Tetramer, Genomic RNA Segment 6 (Unknown), 100 Gycosylated NA Tetramer, Genomic RNA Segment 4 (Unknown), Host Derived Lipid Bilayer Membrane Rich In Sphingolipids And Cholesterol, Genomic RNA Segment 1 (Unknown), 500 Trimeric palmitylated HA, Genomic RNA Segment 8 (NS), 1000 NP, 45 PB1, 45 PA, 45 PB2
  palmitylated M2 Tetramer = complex of 4 palmitylated M2
  Gycosylated NA Tetramer = complex of 4 Glycosylated NA
  Trimeric palmitylated HA = complex of 3 HA folded, glycosylated, and palmitylated
  SA = sialic acid
  Influenza A Viral Particle = complex of 3000 M1, Influenza A Viral Envelope, 165 NEP/NS2, Ribonucleoprotein (RNP) Complex
  Influenza A Viral Envelope = complex of Host Derived Lipid Bilayer Membrane Rich In Sphingolipids And Cholesterol, 500 Cleaved Trimeric palmitylated HA, 60 palmitylated M2 Tetramer, 100 Gycosylated NA Tetramer
  Cleaved Trimeric palmitylated HA = complex of 3 HA1, 3 HA2
  Ribonucleoprotein (RNP) Complex = complex of Genomic RNA Segment 1 (Unknown), Genomic RNA Segment 7 (Unknown), Genomic RNA Segment 2 (Unknown), Genomic RNA Segment 3 (Unknown), Genomic RNA Segment 5 (Unknown), Genomic RNA Segment 6 (Unknown), Genomic RNA Segment 8 (NS), 1000 NP, 45 PB1, 45 PA, 45 PB2, Genomic RNA Segment 4 (Unknown)
PMID: 15011946, 978183, 4472498, 10580059, 7815489

Participating genes (0): 
Influenza A virus genes: NS, Unknown
Influenza A virus (A/Puerto Rico/8/1934(H1N1)) genes: HA, M, NA, NP, NS, PA, PB1, PB2